High-throughput cluster 282
Organism: Saccharomyces cerevisiae S288C
Source: YHTP2008, clusters from affinity purification and mass spectrometry

Subunits:
SEC17
SLY1